EC 2.3.1.170: 6'-deoxychalcone synthase (BRENDA)
Reaction: 3 malonyl-CoA + 4-Coumaroyl-CoA + NADPH + H+ = 4 CoA + isoliquiritigenin + 3 CO2 + NADP+ + H2O
Class: Transferases > Acyltransferases > Transferring groups other than aminoacyl groups
Synonyms: DOCS
KEGG pathways: Biosynthesis of secondary metabolites; Flavonoid biosynthesis
MetaCyc pathways: flavonoid biosynthesis

Ayabe, S.; Udagawa, A.; Furuya, T. NAD(P)H-dependent 6-deoxychalcone synthase activity in Glycyrrhiza echinata cells induced by yeast extract (1988), Arch. Biochem. Biophys., 261, 458-462.
Organisms: Glycyrrhiza echinata
Natural substrates and products: malonyl-CoA + 4-coumaroyl-CoA + NADPH + H+ -> CoA + isoliquiritigenin + CO2 + NADP+ + H2O
Cofactors: NADPH
Names used: DOCS